benzonidazole
Mus musculus, Comparative Toxicogenomics Database, MeSH C009999

Benzonidazole results in increased expression of mRNA:
- Abcc2 (PMID 27180241)

Interactions in context:
- NFE2L2 protein affects the reaction [benzonidazole results in increased expression of ABCC2 mRNA] (PMID 27180241)
